Curated chemical-gene interactions, Comparative Toxicogenomics Database
Organism: Rattus norvegicus

Interactions in context:
- the compound inhibits the reaction [Dexmedetomidine inhibits the reaction [lipopolysaccharide, Escherichia coli O111 B4 results in increased expression of BAX protein]] (PMID 30597158)
- the compound inhibits the reaction [Dexmedetomidine inhibits the reaction [lipopolysaccharide, Escherichia coli O111 B4 results in decreased expression of BCL2L1 protein]] (PMID 30597158)
- the compound inhibits the reaction [Dexmedetomidine inhibits the reaction [lipopolysaccharide, Escherichia coli O111 B4 results in increased cleavage of CASP3 protein]] (PMID 30597158)
- the compound inhibits the reaction [Dexmedetomidine promotes the reaction [Benzo(a)pyrene results in increased expression of and results in increased activity of CYP1A2 protein]] (PMID 16510159)
- the compound inhibits the reaction [Dexmedetomidine promotes the reaction [Benzo(a)pyrene results in increased expression of CYP1A2 mRNA]] (PMID 16510159)
- the compound promotes the reaction [Benzo(a)pyrene results in increased expression of CYP1A2 mRNA] (PMID 16510159)
- the compound promotes the reaction [Benzo(a)pyrene results in increased expression of CYP1A2 protein] (PMID 16510159)
- the compound inhibits the reaction [Dexmedetomidine inhibits the reaction [lipopolysaccharide, Escherichia coli O111 B4 results in decreased expression of DUSP1 protein]] (PMID 30597158)
- the compound inhibits the reaction [Dexmedetomidine inhibits the reaction [lipopolysaccharide, Escherichia coli O111 B4 results in decreased phosphorylation of GSK3B protein]] (PMID 30597158)
- the compound inhibits the reaction [Dexmedetomidine inhibits the reaction [lipopolysaccharide, Escherichia coli O111 B4 results in decreased expression of HMOX1 protein]] (PMID 30597158)
- the compound inhibits the reaction [Dexmedetomidine inhibits the reaction [lipopolysaccharide, Escherichia coli O111 B4 results in decreased expression of NFE2L2 protein]] (PMID 30597158)
- the compound inhibits the reaction [Dexmedetomidine inhibits the reaction [lipopolysaccharide, Escherichia coli O111 B4 results in decreased expression of NQO1 protein]] (PMID 30597158)
- the compound inhibits the reaction [Dexmedetomidine inhibits the reaction [lipopolysaccharide, Escherichia coli O111 B4 results in increased expression of TP53 protein]] (PMID 30597158)

Effects on cell and tissue processes:
- the compound inhibits the reaction [Dexmedetomidine inhibits the reaction [lipopolysaccharide, Escherichia coli O111 B4 results in decreased glutathione biosynthetic process]], in Liver (PMID 30597158)
- the compound inhibits the reaction [Dexmedetomidine inhibits the reaction [lipopolysaccharide, Escherichia coli O111 B4 results in increased leukocyte migration involved in inflammatory response]], in Liver (PMID 30597158)
- the compound inhibits the reaction [Dexmedetomidine inhibits the reaction [lipopolysaccharide, Escherichia coli O111 B4 results in increased lipid catabolic process]], in Liver (PMID 30597158)
- the compound inhibits the reaction [Dexmedetomidine inhibits the reaction [lipopolysaccharide, Escherichia coli O111 B4 results in increased necrotic cell death]], in Hepatocytes (PMID 30597158)
- the compound inhibits the reaction [Dexmedetomidine inhibits the reaction [lipopolysaccharide, Escherichia coli O111 B4 results in increased reactive oxygen species biosynthetic process]], in Liver (PMID 30597158)
- the compound inhibits the reaction [Dexmedetomidine inhibits the reaction [lipopolysaccharide, Escherichia coli O111 B4 results in decreased superoxide dismutase activity]], in Liver (PMID 30597158)

Compound: atipamezole (MeSH C050701)
